# Biosynthesis of various siderophores
KEGG reference pathway map00975
Class: Metabolism > Biosynthesis of other secondary metabolites

## Staphyloferrin B biosynthesis, L-serine => staphyloferrin B (module M00875)
(1) L-Serine => O-Phospho-L-serine. Reaction R12344: ATP + L-Serine <=> ADP + O-Phospho-L-serine [EC 2.7.1.225]. Catalysed by L-serine kinase (ATP) / ParB family transcriptional regulator, heme-responsive regulator (sbnI, K23371).
(2) O-Phospho-L-serine => N-[(2S)-2-Amino-2-carboxyethyl]-L-glutamate. Reaction R11705: O-Phospho-L-serine + L-Glutamate <=> N-[(2S)-2-Amino-2-carboxyethyl]-L-glutamate + Orthophosphate [EC 2.5.1.140]. Catalysed by N-(2-amino-2-carboxyethyl)-L-glutamate synthase (sbnA, K21949).
(3) N-[(2S)-2-Amino-2-carboxyethyl]-L-glutamate => L-2,3-Diaminopropanoate. Reaction R11655: N-[(2S)-2-Amino-2-carboxyethyl]-L-glutamate + NAD+ + H2O <=> 2-Oxoglutarate + L-2,3-Diaminopropanoate + NADH + H+ [EC 1.5.1.51]. Catalysed by N-[(2S)-2-amino-2-carboxyethyl]-L-glutamate dehydrogenase (sbnB, K21721).
(4) L-2,3-Diaminopropanoate + Citrate => 2-[(L-Alanin-3-ylcarbamoyl)methyl]-2-hydroxybutanedioate. Reaction R12308: ATP + L-2,3-Diaminopropanoate + Citrate <=> AMP + Diphosphate + 2-[(L-Alanin-3-ylcarbamoyl)methyl]-2-hydroxybutanedioate [EC 6.3.2.54]. Catalysed by L-2,3-diaminopropanoate---citrate ligase (sbnE, K23372).
(5) 2-[(L-Alanin-3-ylcarbamoyl)methyl]-2-hydroxybutanedioate => 2-[(2-Aminoethylcarbamoyl)methyl]-2-hydroxybutanedioate. Reaction R12309: 2-[(L-Alanin-3-ylcarbamoyl)methyl]-2-hydroxybutanedioate <=> 2-[(2-Aminoethylcarbamoyl)methyl]-2-hydroxybutanedioate + CO2 [EC 4.1.1.117]. Catalysed by 2-[(L-alanin-3-ylcarbamoyl)methyl]-2-hydroxybutanedioate decarboxylase (sbnH, K23373).
(6) 2-[(2-Aminoethylcarbamoyl)methyl]-2-hydroxybutanedioate => 2-[(L-Alanin-3-ylcarbamoyl)methyl]-3-(2-aminoethylcarbamoyl)-2-hydroxypropanoate. Reaction R12311: ATP + 2-[(2-Aminoethylcarbamoyl)methyl]-2-hydroxybutanedioate + L-2,3-Diaminopropanoate <=> AMP + Diphosphate + 2-[(L-Alanin-3-ylcarbamoyl)methyl]-3-(2-aminoethylcarbamoyl)-2-hydroxypropanoate [EC 6.3.2.55]. Catalysed by 2-[(L-alanin-3-ylcarbamoyl)methyl]-3-(2-aminoethylcarbamoyl)-2-hydroxypropanoate/diaminobutyryl-citryl-ethanolamine synthase (sbnF, acsC, K23374).
(7) 2-[(L-Alanin-3-ylcarbamoyl)methyl]-3-(2-aminoethylcarbamoyl)-2-hydroxypropanoate => Staphyloferrin B. Reaction R12312: ATP + 2-[(L-Alanin-3-ylcarbamoyl)methyl]-3-(2-aminoethylcarbamoyl)-2-hydroxypropanoate + 2-Oxoglutarate <=> AMP + Diphosphate + Staphyloferrin B [EC 6.3.2.56]. Catalysed by staphyloferrin B/achromobactin synthase (sbnC, acsA, K23375).

## Aerobactin biosynthesis, lysine => aerobactin (module M00918)
(1) L-Lysine => N6-Hydroxy-L-lysine. Reaction R00448: L-Lysine + Oxygen + NADPH + H+ <=> N6-Hydroxy-L-lysine + NADP+ + H2O [EC 1.14.13.59]. Catalysed by lysine N6-hydroxylase (iucD, K03897).
(2) N6-Hydroxy-L-lysine => N6-Acetyl-N6-hydroxy-L-lysine. Reaction R03168: Acetyl-CoA + N6-Hydroxy-L-lysine <=> CoA + N6-Acetyl-N6-hydroxy-L-lysine [EC 2.3.1.102]. Catalysed by acetyl CoA:N6-hydroxylysine acetyl transferase (iucB, K03896).
(3) N6-Acetyl-N6-hydroxy-L-lysine + Citrate => N2-Citryl-N6-acetyl-N6-hydroxy-L-lysine. Reaction R10090: Citrate + N6-Acetyl-N6-hydroxy-L-lysine + ATP <=> N2-Citryl-N6-acetyl-N6-hydroxy-L-lysine + AMP + Diphosphate [EC 6.3.2.38]. Catalysed by N2-citryl-N6-acetyl-N6-hydroxylysine synthase (iucA, K03894).
(4) N2-Citryl-N6-acetyl-N6-hydroxy-L-lysine => Aerobactin. Reaction R10091: N2-Citryl-N6-acetyl-N6-hydroxy-L-lysine + N6-Acetyl-N6-hydroxy-L-lysine + ATP <=> Aerobactin + AMP + Diphosphate [EC 6.3.2.39]. Catalysed by aerobactin synthase (iucC, K03895).

## Petrobactin biosynthesis, spermidine => petrobactin (module M01060)
(1) 3-Dehydroshikimate => 3,4-Dihydroxybenzoate. Reaction R01627: 3-Dehydroshikimate <=> 3,4-Dihydroxybenzoate + H2O [EC 4.2.1.118]. Catalysed by 3-dehydroshikimate dehydratase (asbF, K15652).
(2) 3,4-Dihydroxybenzoate => (3,4-Dihydroxybenzoyl)adenylate. Reaction R12576: ATP + 3,4-Dihydroxybenzoate <=> Diphosphate + (3,4-Dihydroxybenzoyl)adenylate [EC 6.2.1.62]. Catalysed by 3,4-dihydroxybenzoate---[aryl-carrier protein] ligase (asbC, K24110).
(3) (3,4-Dihydroxybenzoyl)adenylate => 3,4-Dihydroxybenzoyl-[aryl-carrier protein]. Reaction R12577: (3,4-Dihydroxybenzoyl)adenylate + Aryl-carrier protein <=> AMP + 3,4-Dihydroxybenzoyl-[aryl-carrier protein] [EC 6.2.1.62]. Catalysed by 3,4-dihydroxybenzoate---[aryl-carrier protein] ligase (asbC, K24110).
(4) New starting compound: Spermidine + Citrate => N-Citryl-spermidine. Reaction R12596: Spermidine + Citrate + ATP <=> N-Citryl-spermidine + AMP + Diphosphate [EC 6.3.2.-]. Catalysed by spermidine-citrate ligase (asbA, K24108).
(5) N-Citryl-spermidine => N8,N'8-Citryl-bis(spermidine). Reaction R12598: N-Citryl-spermidine + Spermidine + ATP <=> N8,N'8-Citryl-bis(spermidine) + AMP + Diphosphate [EC 6.3.2.-]. Catalysed by 3,4-dihydroxybenzoyl-citryl-spermidine/N-citryl-spermidine--spermidine ligase (asbB, K24109).
(6) N8,N'8-Citryl-bis(spermidine) => N1-(3,4-Dihydroxybenzoyl)-N8,N'8-citryl-bis(spermidine). Reaction R12600: N8,N'8-Citryl-bis(spermidine) + 3,4-Dihydroxybenzoyl-[aryl-carrier protein] <=> N1-(3,4-Dihydroxybenzoyl)-N8,N'8-citryl-bis(spermidine) + Aryl-carrier protein. Catalysed by petrobactin synthase (asbE, K24112).
(7) From the product of step 4: N-Citryl-spermidine + 3,4-Dihydroxybenzoyl-[aryl-carrier protein] => N1-(3,4-Dihydroxybenzoyl)-N8-citryl spermidine. Reaction R12597: N-Citryl-spermidine + 3,4-Dihydroxybenzoyl-[aryl-carrier protein] <=> N1-(3,4-Dihydroxybenzoyl)-N8-citryl spermidine + Aryl-carrier protein. Catalysed by petrobactin synthase (asbE, K24112).
(8) N1-(3,4-Dihydroxybenzoyl)-N8-citryl spermidine => N1-(3,4-Dihydroxybenzoyl)-N8,N'8-citryl-bis(spermidine). Reaction R12599: N1-(3,4-Dihydroxybenzoyl)-N8-citryl spermidine + Spermidine + ATP <=> N1-(3,4-Dihydroxybenzoyl)-N8,N'8-citryl-bis(spermidine) + AMP + Diphosphate [EC 6.3.2.-]. Catalysed by 3,4-dihydroxybenzoyl-citryl-spermidine/N-citryl-spermidine--spermidine ligase (asbB, K24109).
(9) N1-(3,4-Dihydroxybenzoyl)-N8,N'8-citryl-bis(spermidine) => Petrobactin. Reaction R12601: N1-(3,4-Dihydroxybenzoyl)-N8,N'8-citryl-bis(spermidine) + 3,4-Dihydroxybenzoyl-[aryl-carrier protein] <=> Petrobactin + Aryl-carrier protein. Catalysed by petrobactin synthase (asbE, K24112).

## Fusarinine C biosynthesis, ornithine => fusarinine C (module M01071)
(1) Reaction R13751: (R)-Mevalonate <=> Mevalonyl-CoA. Catalysed by mevalonyl-CoA ligase (SIDI, K22149).
(2) Mevalonyl-CoA => Anhydromevalonyl-CoA. Reaction R13752: Mevalonyl-CoA <=> Anhydromevalonyl-CoA + H2O. Catalysed by mevalonyl-CoA hydratase (SIDH, K22150).
(3) New starting compound: L-Ornithine => N5-Hydroxy-L-ornithine. Reaction R10790: L-Ornithine + NADH + H+ + Oxygen <=> N5-Hydroxy-L-ornithine + NAD+ + H2O [EC 1.14.13.196]. Catalysed by L-ornithine N5-monooxygenase (pvdA, SIDA, K10531). Alternatively: Reaction R10789: L-Ornithine + NADPH + H+ + Oxygen <=> N5-Hydroxy-L-ornithine + NADP+ + H2O [EC 1.14.13.195, 1.14.13.196]. Catalysed by L-ornithine N5-monooxygenase (pvdA, SIDA, K10531).
(4) Anhydromevalonyl-CoA + N5-Hydroxy-L-ornithine => N5-Anhydromevalonyl-N5-hydroxy-L-ornithine. Reaction R13753: N5-Hydroxy-L-ornithine + Anhydromevalonyl-CoA <=> N5-Anhydromevalonyl-N5-hydroxy-L-ornithine + CoA [EC 2.3.1.-]. Catalysed by N5-hydroxy-L-ornithine N5-transacylase (SIDF, K22151).
(5) N5-Anhydromevalonyl-N5-hydroxy-L-ornithine => Fusarinine C. Reaction R13754: 3 N5-Anhydromevalonyl-N5-hydroxy-L-ornithine <=> Fusarinine C. Catalysed by fusarinine C synthase (SIDD, K22152).

## Staphyloferrin A biosynthesis, L-ornithine => staphyloferrin A (module M00876)
(1) Reaction R00672: L-Ornithine <=> D-Ornithine [EC 5.1.1.10, 5.1.1.12, 5.1.1.9]. Catalysed by ornithine racemase (orr, K21898).
(2) D-Ornithine + Citrate => N5-Citryl-D-ornithine. Reaction R12353: D-Ornithine + Citrate + ATP <=> N5-Citryl-D-ornithine + AMP + Diphosphate [EC 6.3.2.58]. Catalysed by D-ornithine---citrate ligase (sfnaD, K23446).
(3) N5-Citryl-D-ornithine + Citrate => Staphyloferrin A. Reaction R12354: N5-Citryl-D-ornithine + Citrate + ATP <=> Staphyloferrin A + AMP + Diphosphate [EC 6.3.2.57]. Catalysed by staphyloferrin A synthase (sfnaB, K23447).

## Ferricrocin biosynthesis, ornithine => ferricrocin (module M01070)
(1) L-Ornithine => N5-Hydroxy-L-ornithine. Reaction R10789 (pvdA), as in step 3 of module M01071.
(2) N5-Hydroxy-L-ornithine => N5-Acetyl-N5-hydroxy-L-ornithine. Reaction R13749: N5-Hydroxy-L-ornithine + Acetyl-CoA <=> N5-Acetyl-N5-hydroxy-L-ornithine + CoA [EC 2.3.1.-]. Catalysed by N5-hydroxyornithine acetyltransferase (SIDL, K22884).
(3) N5-Acetyl-N5-hydroxy-L-ornithine => Ferricrocin. Reaction R13750: 3 N5-Acetyl-N5-hydroxy-L-ornithine + 2 Glycine + L-Serine <=> Ferricrocin. Catalysed by ferricrocin synthase (SIDC, K22148).

## Further reactions
* Links Fusarinine C and Triacetylfusarinine C. Reaction R13755: Fusarinine C + 3 Acetyl-CoA <=> Triacetylfusarinine C + 3 CoA [EC 2.3.1.-]. Catalysed by fusarinine C N2-transacetylase (SIDG, K22153).
* Links L-Aspartate 4-semialdehyde and L-2,4-Diaminobutanoate. Reaction R06977: L-Glutamate + L-Aspartate 4-semialdehyde <=> 2-Oxoglutarate + L-2,4-Diaminobutanoate [EC 2.6.1.76]. Catalysed by diaminobutyrate-2-oxoglutarate transaminase (ectB, dat, K00836).
* Links L-2,4-Diaminobutanoate and 1,3-Diaminopropane. Reaction R07650: L-2,4-Diaminobutanoate <=> 1,3-Diaminopropane + CO2 [EC 4.1.1.86]. Catalysed by L-2,4-diaminobutyrate decarboxylase (ddc, K13745).
* Reaction R13315: ATP + 2 N1-Hydroxy-N1-succinylputrescine <=> AMP + Diphosphate + Pre-putrebactin [EC 6.3.2.63]. Catalysed by putrebactin synthase (pubC, K28698).
* Reaction R13318: ATP + 2 N1-Hydroxy-N1-succinylcadaverine <=> AMP + Diphosphate + Bisucaberin B [EC 6.3.2.64]. Catalysed by bisucaberin synthase / N-hydroxy-cadaverine acylase (bibC, K28685).
* Reaction R13319: ATP + Bisucaberin B <=> AMP + Diphosphate + Bisucaberin [EC 6.3.2.64]. Catalysed by bisucaberin synthase / N-hydroxy-cadaverine acylase (bibC, K28685).
* Reaction R13583: N-Citryl-ethanolamine + L-Alanine + ATP <=> Alanyl-O-citryl-aminoehanol + Orthophosphate + ADP [EC 6.3.2.-]. Catalysed by O-citryl-ethanolamine-alanine ligase (pvsA, K28706).
* Reaction R13589: N1-Hydroxy-N1-succinylputrescine + Oxygen + NADH <=> 4-[[(3S)-4-Amino-3-hydroxybutyl]-hydroxyamino]-4-oxobutanoic acid + H2O + NAD+ [EC 1.14.13.-]. Catalysed by hydroxy-succinyl-putrescine oxygenase (alcE, K28699).
* Reaction R13590: N1-Hydroxy-N1-succinylputrescine + Oxygen + NADPH <=> 4-[[(3S)-4-Amino-3-hydroxybutyl]-hydroxyamino]-4-oxobutanoic acid + H2O + NADP+ [EC 1.14.13.-]. Catalysed by hydroxy-succinyl-putrescine oxygenase (alcE, K28699).
* Reaction R13592: Pre-alcaligin + ATP <=> Alcaligin + Diphosphate + AMP [EC 6.3.2.-]. Catalysed by alcaligin synthetase (alcC, K28700).
* Reaction R13596: N4-Acetyl-N4-hydroxy-1-aminopropane + N1-Citryl-N4-acetyl-N4-hydroxy-1-aminopropane + ATP <=> Schizokinen + Diphosphate + AMP [EC 6.3.2.-]. Catalysed by schizokinen synthase (rhbF, K28696).
* Reaction R13598: Cadaverine + FADH2 + Oxygen <=> N-Hydroxycadaverine + FAD + H2O [EC 1.14.13.-]. Catalysed by putrescine/cadaverine/1,3-diaminopropane N-hydroxylase (alcA, pubA, K27501).
* Reaction R13599: N-Hydroxycadaverine + Succinyl-CoA <=> N1-Hydroxy-N1-succinylcadaverine + CoA [EC 2.3.1.-]. Catalysed by hydroxycadaverine acyltransferase (desC, K28683).
* Reaction R13601: 3 N1-Hydroxy-N1-succinylcadaverine + ATP <=> Desferrioxamine G1 + Diphosphate + AMP + H2O [EC 6.3.2.-]. Catalysed by desferrioxamine E synthetase (desD, K28684).
* Reaction R13602: Desferrioxamine G1 + ATP <=> Desferrioxamine E + Diphosphate + AMP [EC 2.3.1.-]. Catalysed by desferrioxamine E synthetase (desD, K28684).

## Other orthologs on the map
* aryl carrier protein AsbD (asbD, K24111)
* lysine decarboxylase (desA, bibA, K28682) [EC 4.1.1.18]
* hydroxy-1-aminopropane acyltransferase (rhbD, K28694) [EC 2.3.1.-]
* N1-citryl-N4-acetyl-N4-hydroxy-1-aminopropane synthase (rhbC, K28695) [EC 6.3.2.-]
* hydroxyputrescine acyltransferase (pubB, K28697) [EC 2.3.1.-]
* N-citrylornithine/rhizoferrin synthase (fslA, figA, K28702) [EC 6.3.2.-]
* N-citrylornithine decarboxylase (fslC, figC, K28703) [EC 4.1.1.-]
* O-citrylserine synthase (acsD, pvsD, K28704) [EC 6.3.2.-]
* putative citryl serine decarboxylase (acsE, pvsE, K28705) [EC 4.1.1.-]
* vibrioferrin synthase (pvsB, K28707) [EC 6.3.2.-]
* hydroxyputrescine acyltransferase (alcB, K28708) [EC 2.3.1.-]

## Other compounds on the map
* L-Glutamate (C00025)
* Putrescine (C00134)
* Cadaverine (C01672)
* Deferoxamine (C06940)
* N-Hydroxyputrescine (C22888)
* Pre-putrebactin (C22912)
* Putrebactin (C22913)
* N1-Hydroxy-N1-succinylputrescine (C22914)
* N1-Hydroxy-N1-succinylcadaverine (C22915)
* Bisucaberin B (C22916)
* Bisucaberin (C22917)
* O-Citrylserine (C23083)
* N-Citryl-ethanolamine (C23084)
* Diaminobutyryl-citryl-ethanolamine (C23085)
* alpha-Ketoglutaryl-diaminobutyryl-citryl-ethanolamine (C23086)
* Diaminobutyryl-citryl-ethanolamino-alpha-ketoglutarate (C23087)
* Achromobactin (C23088)
* Vibrioferrin (C23089)
* 4-[[(3S)-4-Amino-3-hydroxybutyl]-hydroxyamino]-4-oxobutanoic acid (C23090)
* Alcaligin (C23091)
* N-Hydroxycadaverine (C23092)
* Desferrioxamine G1 (C23093)
* Desferrioxamine E (C23094)
* N4-Hydroxy-1-aminopropane (C23095)
* N4-Acetyl-N4-hydroxy-1-aminopropane (C23096)
* N1-Citryl-N4-acetyl-N4-hydroxy-1-aminopropane (C23097)
* Schizokinen (C23098)
* Rhizobactin 1021 (C23099)
* Alanyl-O-citryl-aminoehanol (C23100)
* N-Hydroxy-N-acetylcadaverine (C23101)
* Rhizoferrin (C23102)
* N-Citryputrescine (C23103)
* N-Citrylornithine (C23104)
* Pre-alcaligin (C23105)

## Modules
* Staphyloferrin B biosynthesis, L-serine => staphyloferrin B (M00875)
* Staphyloferrin A biosynthesis, L-ornithine => staphyloferrin A (M00876)
* Aerobactin biosynthesis, lysine => aerobactin (M00918)
* Deferoxamine biosynthesis, lysine => deferoxamine E/B (M01053)
* Schizokinen biosynthesis, glutamate => schizokinen (M01054)
* Putrebactin biosynthesis, putrescine => putrebactin (M01055)
* Vibrioferrin biosynthesis, serine + citrate => vibrioferrin (M01059)
* Ferricrocin biosynthesis, ornithine => ferricrocin (M01070)
* Fusarinine C biosynthesis, ornithine => fusarinine C (M01071)
* Alcaligin biosynthesis, putrescine => alcaligin (M01056)
* Rhizoferrin biosynthesis, ornithine + citrate => rhizoferrin (M01057)
* Achromobactin biosynthesis, serine + citrate => achromobactin (M01058)
* Petrobactin biosynthesis, spermidine => petrobactin (M01060)

## References
* Carroll CS and Moore MM. Ironing out siderophore biosynthesis: a review of non-ribosomal peptide synthetase (NRPS)-independent siderophore synthetases. Crit Rev Biochem Mol Biol 53:356-381 (2018) doi:10.1080/10409238.2018.1476449
* Yasmin S et al. Mevalonate governs interdependency of ergosterol and siderophore biosyntheses in the fungal pathogen Aspergillus fumigatus. Proc Natl Acad Sci U S A 109:E497-504 (2012) doi:10.1073/pnas.1106399108
* Blatzer M et al. SidL, an Aspergillus fumigatus transacetylase involved in biosynthesis of the siderophores ferricrocin and hydroxyferricrocin. Appl Environ Microbiol 77:4959-66 (2011) doi:10.1128/AEM.00182-11
* Neilands JB. Mechanism and regulation of synthesis of aerobactin in Escherichia coli K12 (pColV-K30). Can J Microbiol 38:728-33 (1992) PMID:1393837
* Ronan JL et al. Desferrioxamine biosynthesis: diverse hydroxamate assembly by substrate-tolerant  acyl transferase DesC. Philos Trans R Soc Lond B Biol Sci 373 (2018) doi:10.1098/rstb.2017.0068
* Mantas MJQ et al. Genomic insights into the biosynthesis and physiology of the cyanobacterial  neurotoxin 2,4-diaminobutanoic acid (2,4-DAB). Phytochemistry 192:112953 (2021) doi:10.1016/j.phytochem.2021.112953
* Lynch D et al. Genetic organization of the region encoding regulation, biosynthesis, and  transport of rhizobactin 1021, a siderophore produced by Sinorhizobium meliloti. J Bacteriol 183:2576-85 (2001)
* Kadi N et al. Identification of a gene cluster that directs putrebactin biosynthesis in Shewanella species: PubC catalyzes cyclodimerization of N-hydroxy-N-succinylputrescine. J Am Chem Soc 130:10458-9 (2008) doi:10.1021/ja8027263
* Pradel E et al. Identification of AlcR, an AraC-type regulator of alcaligin siderophore synthesis in Bordetella bronchiseptica and Bordetella pertussis. J Bacteriol 180:871-80 (1998) PMID:9473041
* Oves-Costales D et al. Petrobactin biosynthesis: AsbB catalyzes condensation of spermidine with N8-citryl-spermidine and its N1-(3,4-dihydroxybenzoyl) derivative. Chem Commun (Camb) 4034-6 (2008) doi:10.1039/b809353a
* Cotton JL et al. Identification and characterization of the Staphylococcus aureus gene cluster coding for staphyloferrin A. Biochemistry 48:1025-35 (2009) doi:10.1021/bi801844c
* Li B et al. Alternative pathways utilize or circumvent putrescine for biosynthesis of  putrescine-containing rhizoferrin. J Biol Chem 296:100146 (2021) doi:10.1074/jbc.RA120.016738
* Cheung J et al. Molecular characterization of staphyloferrin B biosynthesis in Staphylococcus aureus. Mol Microbiol 74:594-608 (2009) doi:10.1111/j.1365-2958.2009.06880.x
* Tanabe T et al. Analysis of the vibrioferrin biosynthetic pathway of Vibrio parahaemolyticus. Biometals 37:507-517 (2024) doi:10.1007/s10534-023-00566-x
* PubMed ids linked to this entry: 11274118, 1393837, 14617658, 15719346, 19138128, 19775248, 29685972, 29863423, 38133869, 33277357
